ASF1B: pathway-derived functional interactions
Reactome functional interaction network. Organism: Homo sapiens.

- ASF1B is acted on by [expression control] CTCF, E2F1.